N-isobutyrylglycine (Homo sapiens): relations recorded in Recon X
Pathway Commons derived these pairs by rule from the database's reactions. Any PMIDs belong to those reactions, and may not test the pair.

N-isobutyrylglycine is produced from glycine [PMID 3707752]; isobutyryl-CoA(4-) [PMID 3707752].
N-isobutyrylglycine is used to produce glycine [PMID 3707752]; isobutyryl-CoA(4-) [PMID 3707752].
N-isobutyrylglycine reacts with coenzyme A(4-) [PMID 3707752].